Peptidase S1
Organism: Homo sapiens
Source: UniProt family, family

Members (119):
ACR, AZU1, C1R, C1RL, C1S, C2, CELA1, CELA2A, CELA2B, CELA3A, CELA3B, CFB, CFD, CFI, CMA1, CORIN, CTRB1, CTRB2, CTRC, CTRL, CTSG, ELANE, F10, F11, F12, F2, F7, F9, GZMA, GZMB, GZMH, GZMK, GZMM, HABP2, HGF, HGFAC, HP, HPN, HPR, KLK1, KLK10, KLK11, KLK12, KLK13, KLK14, KLK15, KLK2, KLK3, KLK4, KLK5
KLK6, KLK7, KLK8, KLK9, KLKB1, LPA, MASP1, MASP2, MST1, MST1L, OVCH1, OVCH2, PAMR1, PLAT, PLAU, PLG, PROC, PROZ, PRSS1, PRSS12, PRSS2, PRSS21, PRSS22, PRSS23, PRSS27, PRSS29P, PRSS3, PRSS33, PRSS35, PRSS36, PRSS37, PRSS38, PRSS3P2, PRSS41, PRSS42P, PRSS45P, PRSS46P, PRSS47P, PRSS48, PRSS50, PRSS51, PRSS53, PRSS54, PRSS55, PRSS56, PRSS57, PRSS58, PRSS8, PRTN3, ST14
TMPRSS11A, TMPRSS11B, TMPRSS11D, TMPRSS11E, TMPRSS11F, TMPRSS12, TMPRSS13, TMPRSS15, TMPRSS2, TMPRSS3, TMPRSS4, TMPRSS5, TMPRSS6, TMPRSS7, TMPRSS9, TPSAB1, TPSB2, TPSD1, TPSG1